Multiple epiphyseal dysplasia
KEGG disease H00476
Category: Congenital malformation

Multiple epiphyseal dysplasia (EDM) is a genetically heterogeneous condition where ossification of epiphyses is delayed. Mutations causing EDM have been identified in COMP, DTDST, MATN3, COL9A1, COL9A2, and COL9A3. Mutations in the COL2A1 gene cause multiple epiphyseal dysplasia with myopia and conductive deafness (EDMMD).

[Genes]
(EDM1) COMP (cartilage oligomeric matrix protein)
(EDM2) COL9A2 (collagen type IX alpha 2 chain)
(EDM3) COL9A3 (collagen type IX alpha 3 chain)
(EDM4) DTDST (solute carrier family 26 member 2)
(EDM5) MATN3 (matrilin 3)
(EDM6) COL9A1 (collagen type IX alpha 1 chain)
(EDM7) CANT1 (calcium activated nucleotidase 1)
(EDMMD) COL2A1 (collagen type II alpha 1 chain)

[Pathways]
Cytoskeleton in muscle cells (hsa04820)
Integrin signaling (hsa04518)
Focal adhesion (hsa04510)
PI3K-Akt signaling pathway (hsa04151)
ECM-receptor interaction (hsa04512)

[Networks]
Cytoskeleton in muscle cells (nt06539)
Integrin signaling (nt06548)

[Classification]
Human diseases in ICD-11 classification > 20 Developmental anomalies > Multiple developmental anomalies or syndromes > LD24  Syndromes with skeletal anomalies as a major feature
Pathway-based classification of diseases > Cellular processes > nt06548  Integrin signaling
Pathway-based classification of diseases > Cellular processes > nt06539  Cytoskeleton in muscle cells

[Cross-references]
ICD-11: LD24.61
MeSH: C535501 C535502 C535503 C535504 C535505
OMIM: 132400 600204 600969 226900 607078 614135 132450 617719

[References]
Unger S et al. Multiple epiphyseal dysplasia: clinical and radiographic features, differential diagnosis and molecular basis. Best Pract Res Clin Rheumatol 22:19-32 (2008) doi:10.1016/j.berh.2007.11.009
Unger S and Hecht JT. Pseudoachondroplasia and multiple epiphyseal dysplasia: New etiologic developments. Am J Med Genet 106:244-50 (2001) doi:10.1002/ajmg.10234
Song HR et al. Identification of cartilage oligomeric matrix protein (COMP) gene mutations in patients with pseudoachondroplasia and multiple epiphyseal dysplasia. J Hum Genet 48:222-225 (2003) PMID:12768438 [COMP]
Muragaki Y et al. A mutation in the gene encoding the alpha 2 chain of the fibril-associated collagen IX, COL9A2, causes multiple epiphyseal dysplasia (EDM2). Nat Genet 12:103-5 (1996) PMID:8528240 [COL9A2]
Bonnemann CG et al. A mutation in the alpha 3 chain of type IX collagen causes autosomal dominant multiple epiphyseal dysplasia with mild myopathy. Proc Natl Acad Sci U S A 97:1212-7 (2000) PMID:10655510 [COL9A3]
Makitie O et al. Autosomal recessive multiple epiphyseal dysplasia with homozygosity for C653S in the DTDST gene: double-layer patella as a reliable sign. Am J Med Genet A 122A:187-92 (2003) PMID:12966518 [DTDST]
Chapman KL et al. Mutations in the region encoding the von Willebrand factor A domain of matrilin-3 are associated with multiple epiphyseal dysplasia. Nat Genet 28:393-6 (2001) PMID:11479597 [MATN3]
Czarny-Ratajczak M et al. A mutation in COL9A1 causes multiple epiphyseal dysplasia: further evidence for locus heterogeneity. Am J Hum Genet 69:969-80 (2001) PMID:11565064 [COL9A1]
Ballo R et al. Stickler-like syndrome due to a dominant negative mutation in the COL2A1 gene. PMID:9800905 [COL2A1]
Balasubramanian K et al. MED resulting from recessively inherited mutations in the gene encoding calcium-activated nucleotidase CANT1. Am J Med Genet A 173:2415-2421 (2017) PMID:28742282 [CANT1]
